Reaction class: C1x-C1y:*-X:C1x+C1z-C1x+C1z
KEGG reaction class RC03522 (atom-type changes at the reaction centre, the different atoms and the matched atoms)

Substrate-product pairs:
12-epi-Fischerindole U / 12-epi-Fischerindole G
Hapalindole U / Hapalindole G

Reactions:
Hapalindole U + 2-Oxoglutarate + Oxygen + Cl- <=> Hapalindole G + Succinate + CO2 + H2O (R12165)
12-epi-Fischerindole U + 2-Oxoglutarate + Oxygen + Cl- <=> 12-epi-Fischerindole G + Succinate + CO2 + H2O (R12166)
